KdgR regulon
Edwardsiella tarda EIB202, RegPrecise 3

Biological process: Pectin and polygalacturonate utlization
Effector: 2-keto-3-deoxygluconate
Regulator family: IclR
Regulator locus tag: ETAE_1567
Regulog: KdgR - Enterobacteriales
Regulator type: Transcription factor
Regulation mode: repressor (activator)
Size: 8 genes in 5 operons
Method: comparative genomics reconstruction; positions are relative to the first gene's start codon

Regulated operons:
- yjgK. Site: AAATAAAACGCAGTTTTATAA at -39 (score 5.6). Genes: yjgK (ETAE_3112): cytoplasmic protein involved in polygalacturonate utilization.
- kdgK. Site: AAACAGAACGTTGTTTTATTT at -91 (score 5.4). Genes: kdgK (ETAE_3377): 2-dehydro-3-deoxygluconate kinase (EC 2.7.1.45).
- kduI-kduD. Site: AATCAAAACAGCATTTCATTT at -129 (score 5.6). Genes: kduI (ETAE_1898): 4-deoxy-L-threo-5-hexosulose-uronate ketol-isomerase (EC 5.3.1.17); kduD (ETAE_1899): 2-deoxy-D-gluconate 3-dehydrogenase (EC 1.1.1.125).
- kdgR. Site: TACTGAAACAGAGGTTCGTTT at -46 (score 4.8). Genes: kdgR (ETAE_1567): 2-keto-3-deoxy-D-gluconate repressor, IclR family.
- aslB-ETAE_2528-ETAE_2527. Site: ATAAGAAACATCGTTTTAAAT at -70 (score 5.3). Genes: aslB (ETAE_2529): chondro-6-sulfatase; ETAE_2528: putative sulfatase; ETAE_2527: hypothetical protein.
